Reaction: Coenzyme A + Acetoacetyl-S-pantetheine <-> Acetyl-CoA + Acetyl-S-pantetheine (SABIO-RK)

Zoogloea ramigera: acetyl-CoA C-acetyltransferase (EC 2.3.1.9).
  - Acetoacetyl-S-pantetheine + Coenzyme A => Acetyl-CoA + Acetyl-S-pantetheine; recombinant; pH 8.1; kcat/Km(Acetoacetyl-S-pantetheine) 3.8e+05 M^-1 s^-1, kcat 174 s^-1, Vmax 0.004 mol s^-1 g^-1, Km(Acetoacetyl-S-pantetheine) 0.00046 M